Compound: Vanillyl alcohol
KEGG compound C06317
Also called: 4-Hydroxy-3-methoxy-benzenemethanol; 4-Hydroxy-3-methoxybenzyl alcohol; 4-Hydroxy-3-methoxybenzenemethanol

## Properties
* Formula: C8H10O3
* Exact mass: 154.0630
* Mol weight: 154.16

## Reactions
* Vanillyl alcohol + Oxygen <=> 4-Hydroxy-3-methoxy-benzaldehyde + Hydrogen peroxide (R02877, EC 1.1.3.38)

## Pathways
* Aminobenzoate degradation (map00627)
* Microbial metabolism in diverse environments (map01120)

## Cross-references
* CAS: 498-00-0
* PubChem: 8553
* NIKKAJI: J28.483A
